EC 3.1.1.45: carboxymethylenebutenolidase (BRENDA) (part 3 of 3)

Crystal structure:
- C60S DLH; Pseudomonas knackmussii [Pathak 1988]
- hanging drop vapor diffusion method; Escherichia coli [Kim 2005]
- inhibitor, dienelactam, bound to DLH C123S; Pseudomonas knackmussii [Cheah 1993a, Cheah 1993b, Beveridge 1995]
- refined crystal structure at 1.8 A resolution; Pseudomonas knackmussii [Pathak 1990]
- refined crystal structure of DLH at 1.8 A, C123S DLH at 2.2 A, C123A at 2.0 A resolution; Pseudomonas knackmussii [Pathak 1991]
- x-ray crystallographic structure at 2.8 A resolution; Pseudomonas knackmussii [Pathak 1988]

Cloning:
- AC866 expression in Escherichia coli and Pseudomonas putida; Pseudomonas putida [Frantz 1987]
- expressed as a strep-tagged trans-DLH fusion protein in Escherichia coli; Pseudomonas reinekei [Marin 2009]
- expression in Escherichia coli; Cupriavidus necator [Schlmann 1994]
- expression in Escherichia coli and Pseudomonas putida; Pseudomonas knackmussii [Frantz 1987]
- expression of the enzyme encoded by gene tfdE in a module I of genes tfdC, tfdD, tfdE, and tfdF organized in one plasmid, functional expression in Ralstonia eutropha JMP222 and in Pseudomonas putida KT2442, 2 strains able to grow on 3-chlorobenzoate; Cupriavidus necator [Perez-Pantoja 2000]
- gene dlh, expression of wild-type and mutant enzymes in Escherichia coli strain BL21(DE3); Saccharolobus solfataricus [Park 2010]
- into pGEM-T Easy and subsequently into pASK-IBA7plus for expression of the protein in Escherichia coli XL10-GOLD cells; Pseudomonas reinekei [Camara 2008]
- recombinant expression of tagged mutant enzymes, semiquantitative tissue-specific expression analysis of wild-type and mutant enzymes; Homo sapiens [Ishizuka 2013a]
- recombinantly expressed in mammalian cells and in Escherichia coli; Homo sapiens [Ishizuka 2010]

Purification:
- 3-chlorobenzoate-grown cells; Pseudomonas knackmussii [Schmidt 1980, Ngai 1987, Ollis 1985, Bruckmann 1998, Pathak 1990, Pathak 1991, Cheah 1993a]
- C123A DLH; Pseudomonas knackmussii [Pathak 1991]
- C123S DLH; Pseudomonas knackmussii [Pathak 1991, Cheah 1993a, Cheah 1993b]
- C60S DLH; Pseudomonas knackmussii [Pathak 1988]
- native enzyme partially by anion exchange chromatography; Pseudomonas aeruginosa [Blasco 2008]
- partial; Burkholderia cepacia [Bruckmann 1998]
- partially; Ralstonia sp. [Pollmann 2002]
- purified from human liver and intestinal cytosol using successive column chromatography; Homo sapiens [Ishizuka 2010]
- recombinant and wild-type trans-DLH are purified from cell extracts of Escherichia coli XL10-GOLD and Pseudomonas reinekei by subsequent anionic exchange, hydrophobic interaction, gel filtration and anionic exchange chromatography, the strep-tagged recombinant protein is purified using a Strep-Tactin Sepharose column; Pseudomonas reinekei [Camara 2008]
- recombinant enzyme 150fold from Escherichia coli strain BL21(DE3) by anion exchange and hydrophobic interaction chromatography, dialysis, and another anion exchange chromatography; Saccharolobus solfataricus [Park 2010]
- RW10 partial; Pseudomonas putida [Bruckmann 1998]
- subcellular fractionation from liver and intestine, recombinant tagged mutant enzymes by affinity chromatography; Homo sapiens [Ishizuka 2013a]

Application:
- medicine (enzyme serves as a bioactivating hydrolase of olmesartan medoxomil, hydrolyzing the ester bond of the pro-drug type xenobiotics); Homo sapiens [Ishizuka 2010]

Names used:
- the enzyme is a typical dienelactone hydrolase belonging to alpha/beta hydrolase family; Saccharolobus solfataricus [Park 2010]
- carboxymethylenebutenolidase; Homo sapiens [Ishizuka 2010]
- carboxymethylenebutenolidase homolog; Homo sapiens [Ishizuka 2013a]
- cis-dienelactone hydrolase; Pseudomonas sp. [Nikodem 2003]
- cis-DLH; Pseudomonas sp. [Nikodem 2003]
- ClcD; Pseudomonas knackmussii [Porter 2015]
- CMBL; Homo sapiens, Macaca fascicularis, Mus musculus, Rattus norvegicus, Canis lupus familiaris [Ishizuka 2010, Ishizuka 2013a, Ishizuka 2013b]
- dienelactone hydrolase; Cupriavidus necator, Pseudomonas sp., Ralstonia sp., Escherichia coli, Pseudomonas aeruginosa, Saccharolobus solfataricus [Perez-Pantoja 2000, Walker 2000, Pollmann 2002, Nikodem 2003, Kim 2005, Blasco 2008, Park 2010]
- DLH; Pseudomonas knackmussii, Cupriavidus necator, Pseudomonas sp., Escherichia coli [Pathak 1990, Pathak 1991, Cheah 1993a, Cheah 1993b, Beveridge 1995, Perez-Pantoja 2000, Nikodem 2003, Kim 2005]
- DLHase; Pseudomonas knackmussii [Pathak 1988]
- rans-DLH; Pseudomonas aeruginosa [Blasco 2008]
- trans-dienelactone hydrolase; Pseudomonas sp., Pseudomonas reinekei [Nikodem 2003, Camara 2008, Marin 2009]
- trans-DLH; Pseudomonas sp., Pseudomonas reinekei [Nikodem 2003, Camara 2008, Marin 2009]

pH Optimum:
- 7.4 assay at; Homo sapiens [Ishizuka 2013a]

References:
[Schmidt 1980] Schmidt, E.; Knackmuss, H.J. Chemical structure and biodegradability of halogenated aromatic compounds. Conversion of chlorinated muconic acids into maleoylacetic acid (1980), Biochem. J., 192, 339-347.
[Ngai 1987] Ngai, K.L.; Schlömann, M.; Knackmuss, H.J.; Ornston, L.N. Dienelactone hydrolase from Pseudomonas sp. strain B13 (1987), J. Bacteriol., 169, 699-703.
[Ollis 1985] Ollis, D.L.; Ngai, K.L. Crystallization and preliminary x-ray crystallographic data of dienelactone hydrolase from Pseudomonas sp. B13 (1985), J. Biol. Chem., 260, 9818-9819.
[Bruckmann 1998] Bruckmann, M.; Blasco, R.; Timmis, K.N.; Pieper, D.H. Detoxification of protoanemonin by dienelactone hydrolase (1998), J. Bacteriol., 180, 400-402.
[Pathak 1990] Pathak, D.; Ollis, D. Refined structure of dienelactone hydrolase at 1.8 A (1990), J. Mol. Biol., 214, 497-525.
[Pathak 1991] Pathak, D.; Ashley, G.; Ollis, D. Thiol protease-like active site found in the enzyme dienelactone hydrolase: localization using biochemical, genetic, and structural tools (1991), Proteins Struct. Funct. Genet., 9, 267-279.
[Cheah 1993a] Cheah, E.; Austin, C.; Ashley, G.W.; Ollis, D. Substrate-induced activation of dienelactone hydrolase: an enzyme with a naturally occurring Cys-His-Asp triad (1993), Protein Eng., 6, 575-583.
[Cheah 1993b] Cheah, E.; Ashley, G.W.; Gary, J.; Ollis, D. Catalysis by dienelactone hydrolase: a variation on the protease mechanism (1993), Proteins Struct. Funct. Genet., 16, 64-78.
[Beveridge 1995] Beveridge, A.J.; Ollis, D.L. A theoretical study of substrate-induced activation of dienelactone hydrolase (1995), Protein Eng., 8, 135-142.
[Frantz 1987] Frantz, B.; Ngai, K.L.; Chatterjee, D.K.; Ornston, L.N.; Chakrabarty, A.M. Nucleotide sequence and expression of clcD, a plasmid-borne dienelactone hydrolase gene from Pseudomonas sp. strain B13 (1987), J. Bacteriol., 169, 704-709.
[Pathak 1988] Pathak, D.; Ngai, K.L.; Ollis, D. X-ray crystallographic structure of dienelactone hydrolase at 2.8 A (1988), J. Mol. Biol., 204, 435-445.
[Schlmann 1994] Schlmann, M. Evolution of chlorocatechol catabolic pathways. Conclusions to be drawn from comparisons of lactone hydrolases (1994), Biodegradation, 5, 301-321.
[Perez-Pantoja 2000] Perez-Pantoja, D.; Guzman, L.; Manzano, M.; Pieper, D.H.; Gonzalez, B. Role of tfdC(I)D(I)E(I)F(I) and tfdD(II)C(II)E(II)F(II) gene modules in catabolism of 3-chlorobenzoate by Ralstonia eutropha JMP134(pJP4) (2000), Appl. Environ. Microbiol., 66, 1602-1608.
[Walker 2000] Walker, I.; Easton, C.J.; Ollis, D.L. Site-directed mutagenesis of dienelactone hydrolase produces dienelactone isomerase (2000), Chem. Commun. (Camb.), 2000, 671-672.
[Pollmann 2002] Pollmann, K.; Kaschabek, S.; Wray, V.; Reineke, W.; Pieper, D.H. Metabolism of dichloromethylcatechols as central intermediates in the degradation of dichlorotoluenes by Ralstonia sp. strain PS12 (2002), J. Bacteriol., 184, 5261-5274.
[Nikodem 2003] Nikodem, P.; Hecht, V.; Schlomann, M.; Pieper, D.H. New bacterial pathway for 4- and 5-chlorosalicylate degradation via 4-chlorocatechol and maleylacetate in Pseudomonas sp. strain MT1 (2003), J. Bacteriol., 185, 6790-6800.
[Kim 2005] Kim, H.K.; Liu, J.W.; Carr, P.D.; Ollis, D.L. Following directed evolution with crystallography: structural changes observed in changing the substrate specificity of dienelactone hydrolase (2005), Acta Crystallogr. Sect. D, 61, 920-931.
[Camara 2008] Camara, B.; Marin, M.; Schloemann, M.; Hecht, H.J.; Junca, H.; Pieper, D.H. trans-Dienelactone hydrolase from Pseudomonas reinekei MT1, a novel zinc-dependent hydrolase (2008), Biochem. Biophys. Res. Commun., 376, 423-428.
[Blasco 2008] Blasco, R.; Ramos, J.L.; Wittich, R.M. Pseudomonas aeruginosa strain RW41 mineralizes 4-chlorobenzenesulfonate, the major polar by-product from DDT manufacturing (2008), Environ. Microbiol., 10, 1591-1600.
[Marin 2009] Marin, M.; Pieper, D.H. Novel metal-binding site of Pseudomonas reinekei MT1 trans-dienelactone hydrolase (2009), Biochem. Biophys. Res. Commun., 390, 1345-1348.
[Ishizuka 2010] Ishizuka, T.; Fujimori, I.; Kato, M.; Noji-Sakikawa, C.; Saito, M.; Yoshigae, Y.; Kubota, K.; Kurihara, A.; Izumi, T.; Ikeda, T.; Okazaki, O. Human carboxymethylenebutenolidase as a bioactivating hydrolase of olmesartan medoxomil in liver and intestine (2010), J. Biol. Chem., 285, 11892-11902.
[Park 2010] Park, Y.J.; Yoon, S.J.; Lee, H.B. A novel dienelactone hydrolase from the thermoacidophilic archaeon Sulfolobus solfataricus P1: purification, characterization, and expression (2010), Biochim. Biophys. Acta, 1800, 1164-1172.
[Ishizuka 2013a] Ishizuka, T.; Rozehnal, V.; Fischer, T.; Kato, A.; Endo, S.; Yoshigae, Y.; Kurihara, A.; Izumi, T. Interindividual variability of carboxymethylenebutenolidase homolog, a novel olmesartan medoxomil hydrolase, in the human liver and intestine (2013), Drug Metab. Dispos., 41, 1156-1162.
[Ishizuka 2013b] Ishizuka, T.; Yoshigae, Y.; Murayama, N.; Izumi, T. Different hydrolases involved in bioactivation of prodrug-type angiotensin receptor blockers: carboxymethylenebutenolidase and carboxylesterase 1 (2013), Drug Metab. Dispos., 41, 1888-1895.
[Porter 2015] Porter, J.L.; Collyer, C.A.; Ollis, D.L. Compensatory stabilizing role of surface mutations during the directed evolution of dienelactone hydrolase for enhanced activity (2015), Protein J., 34, 82-89 .